Pathway figure: Carboxylesterase 2 induces mitochondrial dysfunction via disrupting lipid homeostasis in oral squamous cell carcinoma
Paper: Carboxylesterase 2 induces mitochondrial dysfunction via disrupting lipid homeostasis in oral squamous cell carcinoma. Xijuan Chen, et al. Mol Metab. 2022 Nov;65:101600. PMC9508558, F8
Candidate Homo sapiens genes, from OCR of the figure and alias matching: CES2, FAS, MYC

Caption: Schematic model showing the role played CES2 in regulating lipid homeostasis and OSCC progression. Generally, DGs are hydrolyzed to generate FAs and are generated to produce membrane phospholipids. CES2 enhances the hydrolysis of DGs to generate excessive FAs, inducing a marked increase in ROS levels and leading to mitochondrial damage; in addition, fewer DGs were available for phospholipid synthesis, reducing the signaling lipids available to activate the oncogenic PI3K/AKT/MYC signaling pathway and generate cellular membrane structures that repair damaged membrane, which inevitably leads to apoptosis. OSCC cells with decreased CES2 expression produce moderate amounts of FAs to promote cell growth and metastasis and prevent lipotoxicity.
